Biosynthesis of PIM and SPM from EPA
Atlas of Inflammation Resolution. Organism: Homo sapiens.

Interactions:
1. EPA => 18(S)-HpEPE (catalysed by acPTGS2 {acetylated}, CYP (CYP1A2, CYP2C8, CYP2C9, CYP2D6, CYP3A4, CYP2E1); PMID 20732876, 20631419, 22326554, 11034610, 21206090)
2. EPA => 18(R)-HpEPE (catalysed by acPTGS2 {acetylated}, CYP (CYP1A2, CYP2C8, CYP2C9, CYP2D6, CYP3A4, CYP2E1); PMID 21206090, 11034610)
3. EPA => 15(S)-HpEPE (catalysed by ALOX15)
4. EPA => 5(S)-HpEPE (catalysed by ALOX5; PMID 8847485, 24736647)
5. EPA => PGH3 (catalysed by PTGS2; PMID 123910014, 17519235, 20436486)
6. 18(S)-HpEPE => 18(S)-HEPE (catalysed by GPX4, GPx2; PMID 8605014, 24170573)
7. 18(S)-HEPE => 5(S)-Hp-18(S)-HEPE (catalysed by ALOX5; PMID 22450811, 17114001)
8. 18(S)-HEPE => 18(S)-RvE3 (catalysed by ALOX15; PMID 22275352)
9. 5(S)-Hp-18(S)-HEPE => 5S,6S-epoxy-18(S)-HEPE (catalysed by ALOX5; PMID 22450811, 17114001)
10. 5(S)-Hp-18(S)-HEPE => 18(S)-RvE2 (catalysed by Hydroperoxy reductase; PMID 19164464)
11. 5S,6S-epoxy-18(S)-HEPE => 18(S)-RvE1 (catalysed by LTA4H; PMID 18437155, 2995393, 21206090)
12. 18(R)-HpEPE => 18(R)-HEPE (catalysed by GPX4, GPx2; PMID 8605014, 24170573)
13. 18(R)-HEPE => 5(S)-Hp-18(R)-HEPE (catalysed by ALOX5; PMID 22450811, 17114001)
14. 18(R)-HEPE => 18(R)-RvE3 (catalysed by ALOX15; PMID 22275352)
15. 5(S)-Hp-18(R)-HEPE => 5S,6S-epoxy-18(R)-HEPE (catalysed by ALOX5; PMID 22450811, 17114001)
16. 5(S)-Hp-18(R)-HEPE => 18(R)-RvE2 (catalysed by Hydroperoxy reductase; PMID 19164464)
17. 5S,6S-epoxy-18(R)-HEPE => 18(R)-RvE1 (catalysed by LTA4H; PMID 18437155, 21206090, 2995393)
18. 15(S)-HpEPE => 15S-HEPE
19. 15(S)-HpEPE => 5,6-Ep-15S-HETE (catalysed by ALOX15)
20. 5,6-Ep-15S-HETE => LXB5 (catalysed by ALOX15; PMID 2823318)
21. 5,6-Ep-15S-HETE => LXA5 (catalysed by ALOX15; PMID 2823318)
22. 5(S)-HpEPE => 5S-HEPE (catalysed by ALOX5; PMID 8847485, 24736647)
23. 5S-HEPE => 5-oxo-EPA (catalysed by 5-HEDH; PMID 8847485, 24736647, 19164464)
24. PGH3 => PGJ3 (PMID 11786541, 23734181)
25. PGJ3 => δ12-PGJ3 (PMID 26290393, 11786541, 21967980)
26. δ12-PGJ3 => 15d-PGJ3 (PMID 23734181, 11786541, 21967980, 26290393, 24736647, 19101554)
27. 15d-PGJ3 activates prostaglandin synthesis
28. prostaglandin synthesis activates Prostaglandins
29. PTGS2 => acPTGS2 {acetylated} (catalysed by Acetylsalicylate)
30. Resolvins (18(R)-RvE1, 18(R)-RvE2, 18(S)-RvE1, 18(S)-RvE2, 18(R)-RvE3, 18(S)-RvE3) activates resolvin synthesis
31. resolvin synthesis activates Resolvins E-class
32. Lipoxins (LXB4, LXA4, LXB5, LXA5) activates lipoxin synthesis
33. lipoxin synthesis activates Lipoxins (LXB4, LXA4, LXB5, LXA5)

Genes: LTA4H, PTGS2, ALOX5, ALOX15, GPX4, GPX2, CYP1A2, CYP2C8, CYP2C9, CYP2D6, CYP3A4, CYP2E1

Small molecules and drugs: LXA4, LXB4, LXB5, EPA, Acetylsalicylate, 18(S)-HpEPE, 18(R)-HpEPE, 18(S)-HEPE, 18(R)-HEPE, 5(S)-Hp-18(S)-HEPE, 5(S)-Hp-18(R)-HEPE, 5S,6S-epoxy-18(S)-HEPE, 5S,6S-epoxy-18(R)-HEPE, 15(S)-HpEPE, 5S-HEPE, 5(S)-HpEPE, 15S-HEPE, 5,6-Ep-15S-HETE, 5-oxo-EPA, PGH3, PGJ3, δ12-PGJ3, 15d-PGJ3, 18(R)-RvE1, 18(R)-RvE2, 18(S)-RvE1, 18(S)-RvE2, 18(R)-RvE3, 18(S)-RvE3, LXA5

Outcomes and processes: resolvin synthesis, lipoxin synthesis, prostaglandin synthesis